Pathway figure: Multi-omics integration and machine learning uncover molecular basal-like subtype of pancreatic cancer and implicate A2ML1 in promoting tumor epithelial-mesenchymal transition
Paper: Multi-omics integration and machine learning uncover molecular basal-like subtype of pancreatic cancer and implicate A2ML1 in promoting tumor epithelial-mesenchymal transition. Jiachen Ge, et al. J Transl Med. 2025;23(NA). PMC12232051, F14
Possible Homo sapiens genes, matched automatically to the figure's text: MTG1, KRAS, HRAS, NRAS, LZTR1, A2ML1, ZHX2, ARAF, BRAF, RAF1, MAP2K7, MAP2K1, MAP2K2, EPHB2, MAPK1, MAPK3, MAPK11, MAPK12, MAPK13, MAPK14, MAPK8, MAPK9, MAPK10, ITK, SLC22A3

Caption: Schematic diagram illustrating the regulatory mechanism of A2ML1 on the KRAS/MAPK signaling pathway
